Viridiplantae: enzymatic reactions outside pathways, EC 4.2 (part 3 of 3)

Source: PlantCyc

Reactions (part 3 of 3):
- (2E,6E)-farnesyl pyrophosphate => (+)-β-barbatene + pyrophosphate (EC 4.2.3; RXN-8421)
   enzyme: (+)-β-barbatene synthase [Arabidopsis thaliana], encoded by AT5G44630; located in cytosol; evidence: PMID 15918888. Note: The terpene synthase coded by AT5G44630 in Arabidopsis thaliana produces a large number of volatile sesquiterpenes from farnesyl diphosphate. The variety of products can be accounted for by rearrangements in unstable intermediates. The major products are (+)-α-barbatene and (+)-thujopsene, while 11 other identified compounds and a number of unidentified compounds are also produced.
- (2E,6E)-farnesyl pyrophosphate => α-guaiene + pyrophosphate (EC 4.2.3.87; RXN-8556)
   enzyme: α-guaiene synthase [Abies grandis], encoded by f-δsel1 (AG4); evidence: PMID 9442047. Note: δ-Selinene synthase is primarily involved in the biosynthesis of sesquiterpenes in Abies grandis (Grand Fir) but has been shown to produce a range of monoterpenes when incubated in the presence of geranyl diphosphate. Sesquiterpenes detected (in decreasing amounts): (+)-δ-selinene (25.3%), (E,E)-germacrene B (17.4%), guaia-6,9-diene (9.7%), germacrene A (6.7%), (+)-δ-amorphene (6.4%), germacrene C (3.4%), (-)-α-amorphene (2.7%), α-selinene (1.7%), (-)-β-caryophyllene (1.5%), (+)-δ-cadinene (1.4%), (Z,E)-germacrene B (1.3% tentative assignment), seli-3,7(11)-diene (1.2%), (-)-germacrene D (0.8%), α-humulene (0.7%), (S)-β-bisabolene (0.7%), sibirene (0.7%), α-guaiene (0.2%), (+)-α-cadinene (0.2%), α-ylangene (0.1%) and α-copaene (0.1%). Several additional unknown sesquiterpenes were detected in minor amounts (less than 1%). Monoterpenes detected (in decreasing amounts): (4S)-limonene (41.2%), (Z)-β-ocimene (22.4%), β-myrcene (15.1%), terpinolene (9.3%), (E)-β-ocimene (6.0%), α-terpinene (3.6%), γ-terpinene (2.4%) and several others detected in minor amounts (less than 1%).
- (2E,6E)-farnesyl pyrophosphate => isobazzanene + pyrophosphate (EC 4.2.3; RXN-8419)
   enzyme: isobazzanene synthase [Arabidopsis thaliana], encoded by AT5G44630; located in cytosol; evidence: PMID 15918888. Note: The terpene synthase coded by AT5G44630 in Arabidopsis thaliana produces a large number of volatile sesquiterpenes from farnesyl diphosphate. The variety of products can be accounted for by rearrangements in unstable intermediates. The major products are (+)-α-barbatene and (+)-thujopsene, while 11 other identified compounds and a number of unidentified compounds are also produced.
- (2E,6E)-farnesyl pyrophosphate => β-longipinene + pyrophosphate (EC 4.2.3; RXN-8559)
   enzyme: β-longipinene synthase [Abies grandis], encoded by f-γhum (AG5); evidence: PMID 9442047. Note: γ-Humulene synthase is primarily involved in the biosynthesis of sesquiterpenes in Abies grandis (Grand Fir) but has been shown to produce a range of monoterpenes when incubated in the presence of geranyl diphosphate. Sesquiterpenes detected (in decreasing amounts): γ-humulene (28.6%), sibirene (15.1%), longifolene (11.8%), β-himachalene (7.2%), γ-himachalene (5.8%), α-himachalene (4.8%), (S)-β-bisabolene (3.9%), α-longipinene (3.4%), (+)-sativene (3.1%), α-ylangene (2.7%), β-gurjunene (2.0%), (E) γ-bisabolene (1.9%), β-longipinene (1.5%), (E)-β-farnesene (1.3%). A large number of sesquiterpenes produced in small amounts were also detected: α-cubebene (0.9%), (+)-δ-amorphene (0.5%), (-)-α-amorphene (0.5%), β-ylangene (0.3%), longicyclene (0.2%), α-cubebene (0.1%), (-)-β-cubebene (0.1%), α-copaene (0.1%), (Z,E)-germacrene B (0.1%), and cyclosativene (<0.1%). Twenty-six additional sesquiterpenes in amounts below 1% were detected. Monoterpenes detected (in decreasing amounts): (4S)-limonene (65%), terpinolene (21%), β-myrcene (9%), (E)-β-ocimene (5%) and several other detected in minor amounts (less than 1%).
   enzyme: β-longipinene synthase [Picea abies], encoded by TPS-Lon; evidence: PMID 15310829. Note: A cDNA clone was isolated from the shoots of Norway spruce (Picea abies L. Karst) seedlings. The cDNA cloned and expressed into E. coli where was tested for its terpene synthase activity in the presence of geranyl pyrophosphate, (2E,6E)-farnesyl pyrophosphate and geranylgeranyl pyrophosphate. Of the three tested substrates, only (2E,6E)-farnesyl pyrophosphate amounted any detectable product. The enzyme predominantly catalyzed the formation longifolene (60.6%), α-longipinene (14.6%), longicyclene (5.9%), (E)-β-farnesene (3.4%), longiborneol (2.1%), β-longipinene (1.4%), cyclosativene (1.3%), and several other sesquiterpenes represented at less than 1.4%.
- (2E,6E)-farnesyl pyrophosphate => (Z,E)-germacrene B + pyrophosphate (EC 4.2.3; RXN-8554)
   enzyme: (Z,E)-germacrene B synthase [Abies grandis], encoded by f-δsel1 (AG4); evidence: PMID 9442047. Note: δ-Selinene synthase is primarily involved in the biosynthesis of sesquiterpenes in Abies grandis (Grand Fir) but has been shown to produce a range of monoterpenes when incubated in the presence of geranyl diphosphate. Sesquiterpenes detected (in decreasing amounts): (+)-δ-selinene (25.3%), (E,E)-germacrene B (17.4%), guaia-6,9-diene (9.7%), germacrene A (6.7%), (+)-δ-amorphene (6.4%), germacrene C (3.4%), (-)-α-amorphene (2.7%), α-selinene (1.7%), (-)-β-caryophyllene (1.5%), (+)-δ-cadinene (1.4%), (Z,E)-germacrene B (1.3% tentative assignment), seli-3,7(11)-diene (1.2%), (-)-germacrene D (0.8%), α-humulene (0.7%), (S)-β-bisabolene (0.7%), sibirene (0.7%), α-guaiene (0.2%), (+)-α-cadinene (0.2%), α-ylangene (0.1%) and α-copaene (0.1%). Several additional unknown sesquiterpenes were detected in minor amounts (less than 1%). Monoterpenes detected (in decreasing amounts): (4S)-limonene (41.2%), (Z)-β-ocimene (22.4%), β-myrcene (15.1%), terpinolene (9.3%), (E)-β-ocimene (6.0%), α-terpinene (3.6%), γ-terpinene (2.4%) and several others detected in minor amounts (less than 1%).
   enzyme: (Z,E)-germacrene B synthase [Abies grandis], encoded by f-γhum (AG5); evidence: PMID 9442047. Note: γ-Humulene synthase is primarily involved in the biosynthesis of sesquiterpenes in Abies grandis (Grand Fir) but has been shown to produce a range of monoterpenes when incubated in the presence of geranyl diphosphate. Sesquiterpenes detected (in decreasing amounts): γ-humulene (28.6%), sibirene (15.1%), longifolene (11.8%), β-himachalene (7.2%), γ-himachalene (5.8%), α-himachalene (4.8%), (S)-β-bisabolene (3.9%), α-longipinene (3.4%), (+)-sativene (3.1%), α-ylangene (2.7%), β-gurjunene (2.0%), (E) γ-bisabolene (1.9%), β-longipinene (1.5%), (E)-β-farnesene (1.3%). A large number of sesquiterpenes produced in small amounts were also detected: α-cubebene (0.9%), (+)-δ-amorphene (0.5%), (-)-α-amorphene (0.5%), β-ylangene (0.3%), longicyclene (0.2%), α-cubebene (0.1%), (-)-β-cubebene (0.1%), α-copaene (0.1%), (Z,E)-germacrene B (0.1%), and cyclosativene (<0.1%). Twenty-six additional sesquiterpenes in amounts below 1% were detected. Monoterpenes detected (in decreasing amounts): (4S)-limonene (65%), terpinolene (21%), β-myrcene (9%), (E)-β-ocimene (5%) and several other detected in minor amounts (less than 1%).
- (2E,6E)-farnesyl pyrophosphate => (+)-β-chamigrene + pyrophosphate (EC 4.2.3.78; RXN-8424)
   enzyme: (+)-β-chamigrene synthase [Arabidopsis thaliana], encoded by AT5G44630; located in cytosol; evidence: PMID 15918888. Note: The terpene synthase coded by AT5G44630 in Arabidopsis thaliana produces a large number of volatile sesquiterpenes from farnesyl diphosphate. The variety of products can be accounted for by rearrangements in unstable intermediates. The major products are (+)-α-barbatene and (+)-thujopsene, while 11 other identified compounds and a number of unidentified compounds are also produced.
- 2-[(3'-methylsulfanyl)propyl]malate => 3-[(3'-methylsulfanyl)propyl]malate (EC 4.2.1.170; RXNQT-4164)
   enzyme: methylthioalkylmalate isomerase [Arabidopsis thaliana], encoded by AT2G43100; evidence: PMID 19597944. Note: Isopropylmalate isomerase is supposed to be composed of one large and one small subunit. The large subunit is encoded by a single gene in the Arabidopsis genome (At4G13430, IPMI LSU1, AtLeuC1), whereas the small subunit is encoded by three genes (AT2G43090, IPMI SSU1; AT2G43100, IPMI SSU2; At3G58990, IPMI SSU3). The large subunit was shown, by mutant analysis, to be involved in both the methionine chain elongation pathway and the leucine biosynthesis pathway, whereas the small subunits appeared to be specific for each pathway. IPMI SSU1 is most likely to be involved in leucine biosynthesis, since a knock-out mutant of the gene was lethal. The knock-out mutant of IPMI SSU2, showed a shift towards short-chain glucosinolates, indicating of its role in glucosinolate biosynthesis. The IPMI SSU3 mutant had a very weak phenotype. Profiling of glucosinolates in leaves and seeds did not reveal any substantial changes in comparison to the wild type. The enzyme activity has not been characterized in an enzyme assay, and there is currently no enzyme property data.
   enzyme: methylthioalkylmalate isomerase [Arabidopsis thaliana], encoded by AT4G13430. Note: Isopropylmalate isomerase is supposed to be composed of one large and one small subunit. The large subunit is encoded by a single gene in the Arabidopsis genome (At4G13430, IPMI LSU1, AtLeuC1), whereas the small subunit is encoded by three genes (AT2G43090, IPMI SSU1; AT2G43100, IPMI SSU2; At3G58990, IPMI SSU3). The large subunit was shown, by mutant analysis, to be involved in both the methionine chain elongation pathway and the leucine biosynthesis pathway, whereas the small subunits appeared to be specific for each pathway. IPMI SSU1 is most likely to be involved in leucine biosynthesis, since a knock-out mutant of the gene was lethal. The knock-out mutant of IPMI SSU2, showed a shift towards short-chain glucosinolates, indicating of its role in glucosinolate biosynthesis. The IPMI SSU3 mutant had a very weak phenotype. Profiling of glucosinolates in leaves and seeds did not reveal any substantial changes in comparison to the wild type. The enzyme activity has not been characterized in an enzyme assay, and there is currently no enzyme property data.
- (2E,6E)-farnesyl pyrophosphate => sibirene + pyrophosphate (EC 4.2.3; RXN-8542)
   enzyme: sibirene synthase [Abies grandis], encoded by f-δsel1 (AG4); evidence: PMID 9442047. Note: δ-Selinene synthase is primarily involved in the biosynthesis of sesquiterpenes in Abies grandis (Grand Fir) but has been shown to produce a range of monoterpenes when incubated in the presence of geranyl diphosphate. Sesquiterpenes detected (in decreasing amounts): (+)-δ-selinene (25.3%), (E,E)-germacrene B (17.4%), guaia-6,9-diene (9.7%), germacrene A (6.7%), (+)-δ-amorphene (6.4%), germacrene C (3.4%), (-)-α-amorphene (2.7%), α-selinene (1.7%), (-)-β-caryophyllene (1.5%), (+)-δ-cadinene (1.4%), (Z,E)-germacrene B (1.3% tentative assignment), seli-3,7(11)-diene (1.2%), (-)-germacrene D (0.8%), α-humulene (0.7%), (S)-β-bisabolene (0.7%), sibirene (0.7%), α-guaiene (0.2%), (+)-α-cadinene (0.2%), α-ylangene (0.1%) and α-copaene (0.1%). Several additional unknown sesquiterpenes were detected in minor amounts (less than 1%). Monoterpenes detected (in decreasing amounts): (4S)-limonene (41.2%), (Z)-β-ocimene (22.4%), β-myrcene (15.1%), terpinolene (9.3%), (E)-β-ocimene (6.0%), α-terpinene (3.6%), γ-terpinene (2.4%) and several others detected in minor amounts (less than 1%).
   enzyme: sibirene synthase [Abies grandis], encoded by f-γhum (AG5); evidence: PMID 9442047. Note: γ-Humulene synthase is primarily involved in the biosynthesis of sesquiterpenes in Abies grandis (Grand Fir) but has been shown to produce a range of monoterpenes when incubated in the presence of geranyl diphosphate. Sesquiterpenes detected (in decreasing amounts): γ-humulene (28.6%), sibirene (15.1%), longifolene (11.8%), β-himachalene (7.2%), γ-himachalene (5.8%), α-himachalene (4.8%), (S)-β-bisabolene (3.9%), α-longipinene (3.4%), (+)-sativene (3.1%), α-ylangene (2.7%), β-gurjunene (2.0%), (E) γ-bisabolene (1.9%), β-longipinene (1.5%), (E)-β-farnesene (1.3%). A large number of sesquiterpenes produced in small amounts were also detected: α-cubebene (0.9%), (+)-δ-amorphene (0.5%), (-)-α-amorphene (0.5%), β-ylangene (0.3%), longicyclene (0.2%), α-cubebene (0.1%), (-)-β-cubebene (0.1%), α-copaene (0.1%), (Z,E)-germacrene B (0.1%), and cyclosativene (<0.1%). Twenty-six additional sesquiterpenes in amounts below 1% were detected. Monoterpenes detected (in decreasing amounts): (4S)-limonene (65%), terpinolene (21%), β-myrcene (9%), (E)-β-ocimene (5%) and several other detected in minor amounts (less than 1%).
- (2E,6E)-farnesyl pyrophosphate => α-zingiberene + pyrophosphate (EC 4.2.3.65; RXN-8425)
   enzyme: α-zingiberene synthase [Arabidopsis thaliana], encoded by AT5G44630; located in cytosol; evidence: PMID 15918888. Note: The terpene synthase coded by AT5G44630 in Arabidopsis thaliana produces a large number of volatile sesquiterpenes from farnesyl diphosphate. The variety of products can be accounted for by rearrangements in unstable intermediates. The major products are (+)-α-barbatene and (+)-thujopsene, while 11 other identified compounds and a number of unidentified compounds are also produced.
   enzyme: α-zingaberene synthase [Arabidopsis thaliana], encoded by AT5G44630; located in cytosol; evidence: PMID 15918888. Note: The terpene synthase coded by AT5G44630 in Arabidopsis thaliana produces a large number of volatile sesquiterpenes from farnesyl diphosphate. The variety of products can be accounted for by rearrangements in unstable intermediates. The major products are (+)-α-barbatene and (+)-thujopsene, while 11 other identified compounds and a number of unidentified compounds are also produced.
   enzyme: α-zingiberene synthase [Zea mays], encoded by TPS10; evidence: PMID 16418295. Note: A gene with sequence similarities with terpene synthases from other species was isolated from a maize ESTs library. The gene was introduced into Arabidopsis thaliana (which does not normally release volatile terpenes at the rosette stage) for analysis of mixture of sesquiterpenes produced by the gene product. The enzyme encoded by the maize TPS10 was thereby shown to produce (in decreasing quantities): (E)-β-farnesene, (-)-endo-α-bergamotene, β-sesquiphellandrene, (S)-β-bisabolene, α-zingiberene and sesquisabinene. The gene was also heterologously expressed in Escherichia coli, where it was shown to produce the same mixture of sesquiterpenes.
- (2E,6E)-farnesyl pyrophosphate => α-ylangene + pyrophosphate (EC 4.2.3; RXN-8603)
   enzyme: α-ylangene synthase [Abies grandis], encoded by f-δsel1 (AG4); evidence: PMID 9442047. Note: δ-Selinene synthase is primarily involved in the biosynthesis of sesquiterpenes in Abies grandis (Grand Fir) but has been shown to produce a range of monoterpenes when incubated in the presence of geranyl diphosphate. Sesquiterpenes detected (in decreasing amounts): (+)-δ-selinene (25.3%), (E,E)-germacrene B (17.4%), guaia-6,9-diene (9.7%), germacrene A (6.7%), (+)-δ-amorphene (6.4%), germacrene C (3.4%), (-)-α-amorphene (2.7%), α-selinene (1.7%), (-)-β-caryophyllene (1.5%), (+)-δ-cadinene (1.4%), (Z,E)-germacrene B (1.3% tentative assignment), seli-3,7(11)-diene (1.2%), (-)-germacrene D (0.8%), α-humulene (0.7%), (S)-β-bisabolene (0.7%), sibirene (0.7%), α-guaiene (0.2%), (+)-α-cadinene (0.2%), α-ylangene (0.1%) and α-copaene (0.1%). Several additional unknown sesquiterpenes were detected in minor amounts (less than 1%). Monoterpenes detected (in decreasing amounts): (4S)-limonene (41.2%), (Z)-β-ocimene (22.4%), β-myrcene (15.1%), terpinolene (9.3%), (E)-β-ocimene (6.0%), α-terpinene (3.6%), γ-terpinene (2.4%) and several others detected in minor amounts (less than 1%).
   enzyme: α-ylangene synthase [Abies grandis], encoded by f-γhum (AG5); evidence: PMID 9442047. Note: γ-Humulene synthase is primarily involved in the biosynthesis of sesquiterpenes in Abies grandis (Grand Fir) but has been shown to produce a range of monoterpenes when incubated in the presence of geranyl diphosphate. Sesquiterpenes detected (in decreasing amounts): γ-humulene (28.6%), sibirene (15.1%), longifolene (11.8%), β-himachalene (7.2%), γ-himachalene (5.8%), α-himachalene (4.8%), (S)-β-bisabolene (3.9%), α-longipinene (3.4%), (+)-sativene (3.1%), α-ylangene (2.7%), β-gurjunene (2.0%), (E) γ-bisabolene (1.9%), β-longipinene (1.5%), (E)-β-farnesene (1.3%). A large number of sesquiterpenes produced in small amounts were also detected: α-cubebene (0.9%), (+)-δ-amorphene (0.5%), (-)-α-amorphene (0.5%), β-ylangene (0.3%), longicyclene (0.2%), α-cubebene (0.1%), (-)-β-cubebene (0.1%), α-copaene (0.1%), (Z,E)-germacrene B (0.1%), and cyclosativene (<0.1%). Twenty-six additional sesquiterpenes in amounts below 1% were detected. Monoterpenes detected (in decreasing amounts): (4S)-limonene (65%), terpinolene (21%), β-myrcene (9%), (E)-β-ocimene (5%) and several other detected in minor amounts (less than 1%).
- (2E,6E)-farnesyl pyrophosphate => α-chamigrene + pyrophosphate (EC 4.2.3; RXN-8428)
   enzyme: α-chamigrene synthase [Arabidopsis thaliana], encoded by AT5G44630; located in cytosol; evidence: PMID 15918888. Note: The terpene synthase coded by AT5G44630 in Arabidopsis thaliana produces a large number of volatile sesquiterpenes from farnesyl diphosphate. The variety of products can be accounted for by rearrangements in unstable intermediates. The major products are (+)-α-barbatene and (+)-thujopsene, while 11 other identified compounds and a number of unidentified compounds are also produced.
- (2E,6E)-farnesyl pyrophosphate => guaia-6,9-diene + pyrophosphate (EC 4.2.3; RXN-8557)
   enzyme: guaia-6,9-diene synthase [Abies grandis], encoded by f-δsel1 (AG4); evidence: PMID 9442047. Note: δ-Selinene synthase is primarily involved in the biosynthesis of sesquiterpenes in Abies grandis (Grand Fir) but has been shown to produce a range of monoterpenes when incubated in the presence of geranyl diphosphate. Sesquiterpenes detected (in decreasing amounts): (+)-δ-selinene (25.3%), (E,E)-germacrene B (17.4%), guaia-6,9-diene (9.7%), germacrene A (6.7%), (+)-δ-amorphene (6.4%), germacrene C (3.4%), (-)-α-amorphene (2.7%), α-selinene (1.7%), (-)-β-caryophyllene (1.5%), (+)-δ-cadinene (1.4%), (Z,E)-germacrene B (1.3% tentative assignment), seli-3,7(11)-diene (1.2%), (-)-germacrene D (0.8%), α-humulene (0.7%), (S)-β-bisabolene (0.7%), sibirene (0.7%), α-guaiene (0.2%), (+)-α-cadinene (0.2%), α-ylangene (0.1%) and α-copaene (0.1%). Several additional unknown sesquiterpenes were detected in minor amounts (less than 1%). Monoterpenes detected (in decreasing amounts): (4S)-limonene (41.2%), (Z)-β-ocimene (22.4%), β-myrcene (15.1%), terpinolene (9.3%), (E)-β-ocimene (6.0%), α-terpinene (3.6%), γ-terpinene (2.4%) and several others detected in minor amounts (less than 1%).
- (2E,6E)-farnesyl pyrophosphate => γ-himachalene + pyrophosphate (EC 4.2.3; RXN-8545)
   enzyme: γ-himachalene synthase [Abies grandis], encoded by f-γhum (AG5); evidence: PMID 9442047. Note: γ-Humulene synthase is primarily involved in the biosynthesis of sesquiterpenes in Abies grandis (Grand Fir) but has been shown to produce a range of monoterpenes when incubated in the presence of geranyl diphosphate. Sesquiterpenes detected (in decreasing amounts): γ-humulene (28.6%), sibirene (15.1%), longifolene (11.8%), β-himachalene (7.2%), γ-himachalene (5.8%), α-himachalene (4.8%), (S)-β-bisabolene (3.9%), α-longipinene (3.4%), (+)-sativene (3.1%), α-ylangene (2.7%), β-gurjunene (2.0%), (E) γ-bisabolene (1.9%), β-longipinene (1.5%), (E)-β-farnesene (1.3%). A large number of sesquiterpenes produced in small amounts were also detected: α-cubebene (0.9%), (+)-δ-amorphene (0.5%), (-)-α-amorphene (0.5%), β-ylangene (0.3%), longicyclene (0.2%), α-cubebene (0.1%), (-)-β-cubebene (0.1%), α-copaene (0.1%), (Z,E)-germacrene B (0.1%), and cyclosativene (<0.1%). Twenty-six additional sesquiterpenes in amounts below 1% were detected. Monoterpenes detected (in decreasing amounts): (4S)-limonene (65%), terpinolene (21%), β-myrcene (9%), (E)-β-ocimene (5%) and several other detected in minor amounts (less than 1%).
- (2E,6E)-farnesyl pyrophosphate + H2O => longiborneol + pyrophosphate (EC 4.2.3; RXN-8571)
   enzyme: longiborneol synthase [Picea abies], encoded by TPS-Lon; evidence: PMID 15310829. Note: A cDNA clone was isolated from the shoots of Norway spruce (Picea abies L. Karst) seedlings. The cDNA cloned and expressed into E. coli where was tested for its terpene synthase activity in the presence of geranyl pyrophosphate, (2E,6E)-farnesyl pyrophosphate and geranylgeranyl pyrophosphate. Of the three tested substrates, only (2E,6E)-farnesyl pyrophosphate amounted any detectable product. The enzyme predominantly catalyzed the formation longifolene (60.6%), α-longipinene (14.6%), longicyclene (5.9%), (E)-β-farnesene (3.4%), longiborneol (2.1%), β-longipinene (1.4%), cyclosativene (1.3%), and several other sesquiterpenes represented at less than 1.4%.
- (2E,6E)-farnesyl pyrophosphate => δ-cuprenene + pyrophosphate (EC 4.2.3; RXN-8431)
   enzyme: δ-cuprenene synthase [Arabidopsis thaliana], encoded by AT5G44630; located in cytosol; evidence: PMID 15918888. Note: The terpene synthase coded by AT5G44630 in Arabidopsis thaliana produces a large number of volatile sesquiterpenes from farnesyl diphosphate. The variety of products can be accounted for by rearrangements in unstable intermediates. The major products are (+)-α-barbatene and (+)-thujopsene, while 11 other identified compounds and a number of unidentified compounds are also produced.
- (2E,6E)-farnesyl pyrophosphate => β-ylangene + pyrophosphate (EC 4.2.3; RXN-8602)
   enzyme: β-ylangene synthase [Abies grandis], encoded by f-γhum (AG5); evidence: PMID 9442047. Note: γ-Humulene synthase is primarily involved in the biosynthesis of sesquiterpenes in Abies grandis (Grand Fir) but has been shown to produce a range of monoterpenes when incubated in the presence of geranyl diphosphate. Sesquiterpenes detected (in decreasing amounts): γ-humulene (28.6%), sibirene (15.1%), longifolene (11.8%), β-himachalene (7.2%), γ-himachalene (5.8%), α-himachalene (4.8%), (S)-β-bisabolene (3.9%), α-longipinene (3.4%), (+)-sativene (3.1%), α-ylangene (2.7%), β-gurjunene (2.0%), (E) γ-bisabolene (1.9%), β-longipinene (1.5%), (E)-β-farnesene (1.3%). A large number of sesquiterpenes produced in small amounts were also detected: α-cubebene (0.9%), (+)-δ-amorphene (0.5%), (-)-α-amorphene (0.5%), β-ylangene (0.3%), longicyclene (0.2%), α-cubebene (0.1%), (-)-β-cubebene (0.1%), α-copaene (0.1%), (Z,E)-germacrene B (0.1%), and cyclosativene (<0.1%). Twenty-six additional sesquiterpenes in amounts below 1% were detected. Monoterpenes detected (in decreasing amounts): (4S)-limonene (65%), terpinolene (21%), β-myrcene (9%), (E)-β-ocimene (5%) and several other detected in minor amounts (less than 1%).
